A KEGG ortholog group

Pathways
* Protein processing in endoplasmic reticulum (map04141)

The ortholog described above: UBX domain-containing protein 6
KEGG ortholog K14011
Symbol: UBXN6, UBXD1

Genes in model organisms
* Homo sapiens (human): UBXN6
* Mus musculus (house mouse): Ubxn6
* Drosophila melanogaster (fruit fly): Gint3
* Caenorhabditis elegans (nematode): ubxn-6
* Arabidopsis thaliana (thale cress): PUX2
* Rattus norvegicus (rat): Ubxn6
* Danio rerio (zebrafish): ubxn6
* Oryza sativa japonica (Japanese rice): 4347001

References
* Nagahama M et al. UBXD1 is a VCP-interacting protein that is involved in ER-associated degradation. Biochem Biophys Res Commun 382:303-8 (2009) doi:10.1016/j.bbrc.2009.03.012
